HBE1
Organism: Homo sapiens

Complexes listed under this subunit:
1. Embryonic hemoglobin Gower-1 complex: HBZ x2, HBE1 x2 [ComplexPortal; PMID 7543751, 11159543, 9665850, 14755292, 19740759]